L-methionine biosynthesis via salvage pathway in Shewanella sp. (strain MR-4)

Class: Amino-acid biosynthesis

Sub-pathway: S-methyl-5-thio-alpha-D-ribose 1-phosphate from S-methyl-5'-thioadenosine (hydrolase route)
Step 1 of 2: 5'-methylthioadenosine/S-adenosylhomocysteine nucleosidase, gene mtnN (Shewmr4_2874), UniProt Q0HG72, EC 3.2.2.9
  S-adenosyl-L-homocysteine + H2O = S-(5-deoxy-D-ribos-5-yl)-L-homocysteine + adenine [RHEA:17805]
  S-methyl-5'-thioadenosine + H2O = 5-(methylsulfanyl)-D-ribose + adenine [RHEA:13617]
  5'-deoxyadenosine + H2O => 5-deoxy-D-ribose + adenine [RHEA:29859]
  Evidence for the pathway: by sequence model

Sub-pathway: L-methionine from S-methyl-5-thio-alpha-D-ribose 1-phosphate
Step 3 of 6: Enolase-phosphatase E1, gene mtnC (Shewmr4_0090), UniProt Q0HP46, EC 3.1.3.77
  5-methylsulfanyl-2,3-dioxopentyl phosphate + H2O = 1,2-dihydroxy-5-(methylsulfanyl)pent-1-en-3-one + phosphate [RHEA:21700]
  Cofactors: Mg(2+)
  Evidence for the pathway: by sequence model
Step 4 of 6: Enolase-phosphatase E1, gene mtnC (Shewmr4_0090), UniProt Q0HP46, EC 3.1.3.77
  5-methylsulfanyl-2,3-dioxopentyl phosphate + H2O = 1,2-dihydroxy-5-(methylsulfanyl)pent-1-en-3-one + phosphate [RHEA:21700]
  Cofactors: Mg(2+)
  Function: Bifunctional enzyme that catalyzes the enolization of 2,3-diketo-5-methylthiopentyl-1-phosphate (DK-MTP-1-P) into the intermediate 2-hydroxy-3-keto-5-methylthiopentenyl-1-phosphate (HK-MTPenyl-1-P), which is then dephosphorylated to form the acireductone 1,2-dihydroxy-3-keto-5-methylthiopentene (DHK-MTPene).
  Evidence for the pathway: by sequence model
